Organism: Mus musculus

Ligands in cell-cell communication lists:
- Inhbb (Inhibin beta B chain): listed by Baccin 2020, Cain 2020, CellTalkDB, ConnectomeDB2025, NicheNet v1, OmniPath ligrecextra, Skelly 2018, Yuzwa 2016; inferred from the human pair; predicted; stimulation; Cytokine; secreted ligand; curators' verdict: not expressed; PMID 15196700
- Nodal (Nodal): listed by Baccin 2020, Cain 2020, CellTalkDB, ConnectomeDB2025, NicheNet v1, OmniPath ligrecextra, Skelly 2018; stimulation; Cytokine; secreted ligand; curators' verdict: not expressed; PMID 15485907, 11485994, 12606401, 15531507
- Cripto (Teratocarcinoma-derived growth factor): listed by Cain 2020, ConnectomeDB2025, OmniPath ligrecextra, Skelly 2018, Yuzwa 2016; PMID 11485994
- Gdf11 (Growth/differentiation factor 11): listed by CellTalkDB, ConnectomeDB2025, LIANA mouse consensus, NicheNet v1, Yuzwa 2016; inferred from the human pair; predicted; PMID 16845371
- Inhba (Inhibin beta A chain): listed by CellTalkDB, ConnectomeDB2025, NicheNet v1, OmniPath ligrecextra; inferred from the human pair; predicted; stimulation; PMID 15196700
- Tdgf1: listed by Baccin 2020, CellTalkDB, LIANA mouse consensus, NicheNet v1; predicted; GrowthFactor; secreted ligand; curators' verdict: not expressed; PMID 11485994
- Gdf3 (Growth/differentiation factor 3): listed by CellTalkDB, ConnectomeDB2025, OmniPath ligrecextra; stimulation; PMID 18480259
- Gdf1 (Embryonic growth/differentiation factor 1): listed by NicheNet v1, OmniPath ligrecextra; predicted; stimulation
- Gdf9 (Growth/differentiation factor 9): listed by CellTalkDB, OmniPath ligrecextra; stimulation; PMID 18633140
- Bmp15 (Bone morphogenetic protein 15): listed by CellTalkDB; PMID 18633140
- Gdf10 (Growth/differentiation factor 10): listed by OmniPath ligrecextra; stimulation
- Gdf7 (Growth/differentiation factor 7): listed by OmniPath ligrecextra; stimulation
- Inha (Inhibin alpha chain): listed by OmniPath ligrecextra; stimulation
- Inhbc (Inhibin beta C chain): listed by ConnectomeDB2025; inferred from the human pair; PMID 35736809, 39283655
- Inhbe (Inhibin beta E chain): listed by ConnectomeDB2025; PMID 37523551, 38533769
- Lefty1 (Left-right determination factor 1): listed by NicheNet v1; predicted
- Lefty2 (Left-right determination factor 2): listed by NicheNet v1; predicted
- Mstn (Growth/differentiation factor 8): listed by NicheNet v1; predicted
- Ntn1 (Netrin-1): listed by NicheNet v1; predicted
- Ntn3 (Netrin-3): listed by NicheNet v1; predicted

Receptor: Acvr1c
Protein name: Activin receptor type-1C